The Integral Membrane CAAX Protease (CAAX Protease) Family (TC 9.B.1)

Transporter Classification Database family. Class 9: Incompletely Characterized Transport Systems; subclass 9.B: Putative transport proteins. Superfamily: Protease CAAX Superfamily. 16 transport systems.

9.B.1.1.1  The CAAX prenyl protease CAAX PP, ZMPSTE24 (FACE1, STE24). The 3-d structure (2.0 Å resolution) revealed a seven TMS α-helical barrel structure surrounding a large water-filled intramembrane chamber capped by a zinc metalloprotease domain with the catlytic site facing into the chamber. Mutations cause laminopathies (Quigley et al. 2013). Results showed: (1) a detailed view of the active site of ZMPSTE24, including water coordinating the catalytic zinc; (2) enhanced visualization of fenestrations providing access from the exterior to the interior cavity of the protein; (3) a view of the C-terminus extending away from the main body of the protein; (4) localization of ordered lipid and detergent molecules at internal and external surfaces and also projecting through fenestrations, and (5) water molecules associated with the surface of the internal cavity (Clark et al. 2017). A tripartite architecture of the human zinc metalloprotease Ste24 has been proposed (Goblirsch et al. 2019; see family description). ZMPSTE24 protects cells from SARS-CoV-2 spike-mediated pseudovirus infection and syncytia formation (Shilagardi et al. 2022).
  Example: CAAX PP of Homo sapiens (O75844) [Animals]
  Substrates: peptide, protein
  Protein: ZMPSTE24 (O75844) - CAAX prenyl protease 1 homolog - Homo sapiens (Human) - 7 TMS - Endoplasmic reticulum membrane / Multi-pass membrane protein
  Structures: 2YPT, 4AW6, 5syt, 6BH8

9.B.1.1.2  The CAAX prenyl protease CAAX PP
  Example: CAAX PP of Arabidopsis thaliana (Q8RX88) [Plants]
  Substrates: dimethylallyl-UTP
  Protein: FACE1 (Q8RX88) - CAAX prenyl protease 1 homolog - Arabidopsis thaliana (Mouse-ear cress) - 7 TMS - Endoplasmic reticulum membrane / Multi-pass membrane protein

9.B.1.1.3  The CAAX integral membrane zinc prenyl metaloprotease, CAAX PP or Ste24p of 453 aas and 7 TMSs, found in every kingdom of eukaryotes. It's 3-D structure has been solved (Goblirsch and Wiener 2020). It is a factor responsible for processing the yeast mating a-factor pheromone. In animals, Ste24 processes prelamin, a component of the nuclear lamina; mutations in the human ortholog of Ste24 diminish its activity, giving rise to genetic diseases of accelerated aging (progerias). Additionally, lipodystrophy, acquired from the standard highly active antiretroviral therapy (HAART) used to treat AIDS patients, likely results from off-target interactions of HIV (aspartyl) protease inhibitor drugs with Ste24. Ste24 possesses a novel "α-barrel" structure, consisting of a ring of seven transmembrane α-helices enclosing a large (> 12,000 Å3) interior volume that contains the active-site and substrate-binding region; this "membrane-interior reaction chamber" is unprecedented in integral membrane protein structures. Additionally, the surface of the membrane-interior reaction chamber possesses a strikingly large negative electrostatic surface potential. Ste24p may be a key factor in several endoplasmic reticulum (ER) processes, including the unfolded protein response, a cellular stress response of the ER, and removal of misfolded proteins from the translocon. Ste24p is thus a "translocon unclogger". Goblirsch and Wiener 2020
  Example: CAAX PP of Sacharomyces cerevisiae (P47154) [have reviewed the sturcture and functions of Ste24. STE24p cleaves farnesylated prelamin A, the precursor of the nuclear scaffold protein lamin A (Wood et al. 2020)., Yeast]
  Substrates: dimethylallyl-UTP
  Protein: STE24 (P47154) - CAAX prenyl protease 1 - Saccharomyces cerevisiae (strain ATCC 204508 / S288c) (Baker's yeast) - 5 TMS - Endoplasmic reticulum membrane / Multi-pass membrane protein
  Structures: 4il3

9.B.1.1.4  Ste24 endopeptidase, CAAX PP of 407 aas and 7 TMSs. The crystal structure has been solved showing that the Ste24p core structure is a ring of seven TMSs enclosing a voluminous cavity containing the active site and substrate-binding groove. The cavity is large enough to hold hundreds of water molecules, and is accessible to the external milieu by means of gaps between splayed transmembrane helices (Sanders and Hutchison 2018). Possibly cleavage proceeds by means of a processive mechanism of substrate insertion, translocation, and ejection (Pryor et al. 2013). The active site is just under the interfacial lid of the barrel, with substrate entry and product exit through fenestrations located near the upper end of the barrel, just under the water-bilayer interface (Sanders and Hutchison 2018).
  Example: endopeptidase of Helicobacter pylori (J0MMU8) [Bacteria]
  Substrates: peptide, protein
  Protein: J0MMU8 - Ste24 endopeptidase - Helicobacter pylori Hp A-16 - 7 TMS

9.B.1.1.5  Protease HtpX homologue of 295 aas
  Example: HtpX homologue of Leptospira interrogans [Spirochaetes]
  Protein: htpX (Q8EXN4) - Protease HtpX homolog - Leptospira interrogans serogroup Icterohaemorrhagiae serovar Lai (strain 56601) - 4 TMS - Cell inner membrane / Multi-pass membrane protein

9.B.1.1.6  Membrane-localized protease able to endoproteolytically degrade overproduced SecY and other membrane protein. Probably plays a role in the quality control of integral membrane proteins (Arolas et al. 2014).
  Example: HtpX of E. coli
  Substrates: protein polypeptide chain
  Protein: htpX (P23894) - Protease HtpX - Escherichia coli (strain K12) - 4 TMS - Cell inner membrane / Multi-pass membrane protein

9.B.1.1.7  Peptidase M48 of 300 aas
  Example: Peptidase M48 Ste24p of Candidatus Saccharibacteria bacterium
  Protein: AKM80859 - AKM80859.1 Peptidase M48 Ste24p - Candidatus Saccharibacteria bacterium GW2011_GWC2_44_17 - 4 TMS

9.B.1.1.8  Protease HtpX of 841 aas and 11 TMSs with an HtpX domain.
  Example: HtpX of Lokiarchaeum sp. GC14_75
  Protein: KKK41357 - KKK41357.1 Protease HtpX - Lokiarchaeum sp. GC14_75 - 11 TMS

9.B.1.1.9  M48 family metalloprotease of 405 aas and 4 TMSs in a 2 + 2 TMS arrangement.
  Example: Protease of Lachnoclostridium sp. An298
  Protein: WP_143449298.1 - M48 family metalloprotease - Lachnoclostridium sp. An298 - 4 TMS

9.B.1.1.19  
  Substrates: protein

9.B.1.2.1  CAAX prenyl protease 2, RCE1 (Ashby, 1998). A member of the Abi Superfamily.
  Example: RCE1 of Saccharomyces cerevisiae (Q03530) [Yeast]
  Substrates: dimethylallyl-UTP
  Protein: RCE1 (Q03530) - CAAX prenyl protease 2 - Saccharomyces cerevisiae (strain ATCC 204508 / S288c) (Baker's yeast) - 8 TMS - Endoplasmic reticulum membrane / Multi-pass membrane protein

9.B.1.2.2  CAAX prenyl protease 2 of 304 aas
  Example: CAAX protease of Fusarum oxysporum [Fungi]
  Substrates: dimethylallyl-UTP
  Protein: F9FER0 - Uncharacterized protein - Fusarium oxysporum (strain Fo5176) (Panama disease fungus) - 5 TMS

9.B.1.2.3  CAAX prenyl protease 2 of 277 aas
  Example: CAAX protease of Paramecium tetraurelia [Alveolata]
  Substrates: dimethylallyl-UTP
  Protein: GSPATT00011590001 (A0CYX2) - Chromosome undetermined scaffold_31, whole genome shotgun sequence - Paramecium tetraurelia - 8 TMS

9.B.1.2.4  CAAX prenyl protease 2
  Example: CAAX protease 2 of Trypanosoma cruzi [Euglenozoa]
  Substrates: dimethylallyl-UTP
  Protein: K4DW80 - CAAX prenyl protease 2, putative - Trypanosoma cruzi - 7 TMS

9.B.1.2.5  CAAX prenyl protease 2 of 311 aas
  Example: CAAX protease 2 of Arabidopsis thaliana [Plants]
  Substrates: dimethylallyl-UTP
  Protein: FACE2 (Q8GW19) - CAAX prenyl protease 2 - Arabidopsis thaliana (Mouse-ear cress) - 8 TMS - Endoplasmic reticulum membrane / Multi-pass membrane protein

9.B.1.2.6  CAAX prenyl protease 2 of 237 aas
  Example: CAAX protease 2 of Entamoeba histolytica [Amoebozoa]
  Substrates: dimethylallyl-UTP
  Protein: C4LVT7 - CAAX prenyl protease family - Entamoeba histolytica - 8 TMS